# HLA-DRB8
Organism: Homo sapiens

Receptors in cell-cell communication lists:
LAG3 (Lymphocyte activation gene 3 protein): listed by ICELLNET v2; Checkpoint: Lag3; PMID 26927206, 22437870